# HMC Complex
Organism: Saccharomyces cerevisiae S288C
Source: CYC2008 curated catalogue

Subunits:
HSC82
SRO9
SSA3
YDJ1

Method: Affinity Capture-MS
References: PMID 11689685